Reaction: diphosphate (MNXM11) + AMP (MNXM728294) + L-Cysteinyl-tRNA(Cys) (MNXM729658) = a tRNACys (MNXM162355) + ATP (MNXM3) + L-cysteine (MNXM738068)
Not balanced or not checked.

The same reaction in each source database:
- BiGG: AMP C10H12N5O7P + Diphosphate + L-Cysteinyl-tRNA(Cys) = ATP C10H12N5O13P3 + L-Cysteine + TRNA(Cys)
- BiGG: AMP C10H12N5O7P + L-Cysteinyl-tRNA(Cys) + Diphosphate = ATP C10H12N5O13P3 + L-Cysteine + TRNA(Cys)
- BiGG: AMP C10H12N5O7P + L-Cysteinyl-tRNA(Cys) + H+ + Diphosphate = ATP C10H12N5O13P3 + L-Cysteine + TRNA(Cys)

Names: Cysteine-tRNA ligase, chloroplast; Cysteinyl-tRNA synthetase; Cysteinyl tRNA synthetase; proline--tRNA ligase; cysteine--tRNA ligase
EC numbers: 6.1.1.15 (proline--tRNA ligase); 6.1.1.16 (cysteine--tRNA ligase)
Source identifiers: BiGG CYSTL_h, BiGG CYSTRS, BiGG CYSTRS_1
MetaNetX MNXR153294
